Organism: Homo sapiens
Source: HGNC, locational category of intercellular communication
Parent category: cell surface

Members (70):
- IGHA1, IGHA2, IGHD, IGHD1-1, IGHE, IGHG1, IGHG2, IGHG3, IGHG4, IGHJ1, IGHM, IGHV1-18, IGHV1-2, IGHV1-24, IGHV1-3, IGHV1-38-4, IGHV1-45, IGHV1-46, IGHV1-58, IGHV1-69, IGHV1-69-2, IGHV1-69D, IGHV1-8, IGHV2-26, IGHV2-5, IGHV2-70, IGHV2-70D, IGHV3-11, IGHV3-13, IGHV3-15, IGHV3-16, IGHV3-20, IGHV3-21, IGHV3-23, IGHV3-30, IGHV3-30-3, IGHV3-30-5, IGHV3-33, IGHV3-35, IGHV3-38, IGHV3-38-3, IGHV3-43, IGHV3-43D, IGHV3-48, IGHV3-49, IGHV3-53, IGHV3-64, IGHV3-64D, IGHV3-66, IGHV3-7
- IGHV3-72, IGHV3-73, IGHV3-74, IGHV3-9, IGHV4-28, IGHV4-30-2, IGHV4-30-4, IGHV4-31, IGHV4-34, IGHV4-38-2, IGHV4-39, IGHV4-4, IGHV4-59, IGHV4-61, IGHV5-10-1, IGHV5-51, IGHV6-1, IGHV7-4-1, IGHV7-81, IGHV8-51-1

Category: immunoglobulin heavy